# thiamine phosphate phosphatase / amino-HMP aminohydrolase
KEGG ortholog K22911
Symbol: TH2
EC: 3.1.3.100, 3.5.99.-

## Reactions catalysed
  Thiamin monophosphate + H2O <=> Thiamine + Orthophosphate (R02135)
  4-Amino-5-aminomethyl-2-methylpyrimidine + H2O <=> 4-Amino-5-hydroxymethyl-2-methylpyrimidine + Ammonia (R09993)

## Pathways
  Thiamine metabolism (map00730)
  Metabolic pathways (map01100)
  Biosynthesis of cofactors (map01240)

## Modules
  Thiamine biosynthesis, plants, AIR (+ NAD+) => TMP/thiamine/TPP (M00897)

## Functional classification
  Enzymes > 3. Hydrolases > 3.1  Acting on ester bonds > 3.1.3  Phosphoric-monoester hydrolases > 3.1.3.100  thiamine phosphate phosphatase

## Genes in model organisms
  Arabidopsis thaliana (thale cress): AT5G32470
  Oryza sativa japonica (Japanese rice): 4346355

## Cross-references
  GO: 0042131

## References
  Mimura M et al. Arabidopsis TH2 Encodes the Orphan Enzyme Thiamin Monophosphate Phosphatase. Plant Cell 28:2683-2696 (2016) doi:10.1105/tpc.16.00600
